methylthiopropanoate degradation I (cleavage)

Organisms with evidence: Ruegeria pomeroyi DSS-3
Source: MetaCyc
The source copy stores no step order; order and directions below are inferred from shared metabolites.

Identifier: PWY-6048
Synonyms: MTPA degradation; methylthiopropionate degradation I (cleavage)
Pathway class: Methylthiopropanoate Degradation
Part of: superpathway of dimethylsulfoniopropanoate degradation
Expected taxonomic range: Bacteria

Reactions in order:
1. 3-(methylsulfanyl)propanoate + coenzyme A + ATP => 3-(methylsulfanyl)propanoyl-CoA + AMP + diphosphate (EC 6.2.1.44; RXN-12571)
   enzyme: 3-methylmercaptopropionyl-CoA ligase [Ruegeria pomeroyi], encoded by dmdB (SPO2045)
2. 3-(methylsulfanyl)propanoyl-CoA + an oxidized electron-transfer flavoprotein + H+ => 3-(methylsulfanyl)acryloyl-CoA + a reduced electron-transfer flavoprotein (EC 1.3.99.41; RXN-12572)
   enzyme: 3-(methylsulfanyl)propanoyl-CoA dehydrogenase [Ruegeria pomeroyi], encoded by dmdC (SPO3804)
3. 3-(methylsulfanyl)acryloyl-CoA + H2O => 3-hydroxy-3-(methylsulfanyl)propanoyl-CoA (RXN-16010)
   enzyme: methylthioacryloyl-CoA hydrolase [Ruegeria pomeroyi], encoded by dmdD (SPO3805)
4. 3-hydroxy-3-(methylsulfanyl)propanoyl-CoA => 3-oxopropanoyl-CoA + methanethiol (RXN-16011)
   enzyme: methylthioacryloyl-CoA hydrolase [Ruegeria pomeroyi], encoded by dmdD (SPO3805)
5. 3-oxopropanoyl-CoA + H2O => 3-oxopropanoate + coenzyme A + H+ (RXN-16012)
   enzyme: methylthioacryloyl-CoA hydrolase [Ruegeria pomeroyi], encoded by dmdD (SPO3805)
6. 3-oxopropanoate + H+ => acetaldehyde + CO2 (RXN-16013)
   enzyme: methylthioacryloyl-CoA hydrolase [Ruegeria pomeroyi], encoded by dmdD (SPO3805)

Genes (3): dmdB, dmdC, dmdD
